RN7SL499P (Homo sapiens): relations recorded in Comparative Toxicogenomics Database

RN7SL499P is affected by testosterone [PMID 33359661].